A KEGG ortholog group

[Pathways]
* Autophagy - yeast (map04138)
* Endocytosis (map04144)
* IgSF CAM signaling (map04517)
* Cadherin signaling (map04519)
* Tight junction (map04530)
* Fc gamma R-mediated phagocytosis (map04666)
* Regulation of actin cytoskeleton (map04810)
* Bacterial invasion of epithelial cells (map05100)
* Pathogenic Escherichia coli infection (map05130)
* Shigellosis (map05131)
* Salmonella infection (map05132)
* Yersinia infection (map05135)

[Diseases]
* Developmental delay, language impairment, and ocular abnormalities (H03042)

[Functional classification]
* KEGG Orthology (KO) > Brite Hierarchies > Protein families: genetic information processing > Membrane trafficking
* KEGG Orthology (KO) > Brite Hierarchies > Protein families: signaling and cellular processes > Cytoskeleton proteins
* Membrane trafficking > Others > Actin-binding proteins > Arp2/3 complex
* Cytoskeleton proteins > Eukaryotic cytoskeleton proteins > Actin filaments / Microfilaments > Actin-binding proteins > Arp2/3 complex

The ortholog described above: actin related protein 2/3 complex, subunit 4
KEGG ortholog K05755
Symbol: ARPC4

[Genes in model organisms]
* Homo sapiens (human): ARPC4
* Mus musculus (house mouse): Arpc4
* Drosophila melanogaster (fruit fly): Arpc4
* Caenorhabditis elegans (nematode): arx-6
* Saccharomyces cerevisiae (budding yeast): ARC19
* Arabidopsis thaliana (thale cress): ARPC4
* Rattus norvegicus (rat): Arpc4
* Danio rerio (zebrafish): arpc4, arpc4l
* Schizosaccharomyces pombe (fission yeast): arc4
* Oryza sativa japonica (Japanese rice): 4334780

[References]
* Insall R et al. Dynamics of the Dictyostelium Arp2/3 complex in endocytosis, cytokinesis, and chemotaxis. Cell Motil Cytoskeleton 50:115-28 (2001) doi:10.1002/cm.10005
